MNXR203707: reaction in the MetaNetX namespace

Reaction: H(+) + L-citrulline = isocyanate + L-ornithine
Mass and charge balanced.
Compounds:
- H(+) (MNXM1; mnx:PROTON), H, charge 1, SMILES [H+]
- L-citrulline (MNXM732471; chebi:57743), C6H13N3O3, charge 0, SMILES NC(=O)NCCC[C@H]([NH3+])C(=O)[O-]
- isocyanate (MNXM727225; chebi:29202), CHNO, charge 0, SMILES [H]N=C=O
- L-ornithine (MNXM741175; chebi:46911), C5H13N2O2, charge 1, SMILES [NH3+]CCC[C@H]([NH3+])C(=O)[O-]

The same reaction in each source database:
- Rhea 83407: L-citrulline + H(+) = isocyanate + L-ornithine
